Pathway figure: Retinal growth cone collapse by lysophosphatidic acid
Paper: Lysophospholipids in retinal axon guidance: roles and cell signaling. Eric Birgbauer. Neural Regen Res. 2015 Jul;10(7):1067-1068. PMC4541235, F1
Possible Homo sapiens genes, matched automatically to the figure's text: GNAI1, ROCK1, ADCY10, GNAT3, LPA, GNAT2, GNAZ, PRKAR2B, GNAI2, RAC1, MAPK11, MAPK9, RHOG, HRAS, KRAS, RHOA, PRKACB, MAPK14, ADCY4, ADCY6, ADCY7, ADCY8, ADCY9, MAPK8, GNAI3, GNAO1, GNAT1, MAPK12, PRKACA, ADCY5, PRKACG, PRKAR1A, PRKAR1B, PRKAR2A, MAPK1, MAPK3, RAC2, RAC3, MAPK10, MAPK13, ADCY2, ADCY3, ROCK2, ADCY1, NRAS

Caption: Signaling pathways leading to retinal growth cone collapse by lysophosphatidic acid (LPA).Schematic representation of the cell signaling pathways demonstrated by Fincher et al. (2014) to lead to growth cone collapse by LPA and S1P on embryonic chicken retinal axons. Binding of LPA (or S1P, not shown) to G-protein coupled receptors activates the G12/13pathway (bottom) which leads to RhoA and Rho kinase (ROCK) activation proceeding to myelin light chain kinase (MLCK) phosphorylation which leads to growth cone collapse, a well-established pathway. Furthermore, Fincher et al. (2014) showed that growth cone collapse was partially inhibited by pertussis toxin, which blocks Gi. Gi is known to activate a variety of cell pathways, including Ras and Rac, as well as inhibiting adenlyyl cyclase (AC), lowering cyclic adenosine monophosphate (cAMP) levels; cAMP can activate protein kinase A (PKA). Although the pathway of growth cone collapse via Gi is not established, the dashed lines from Rac or cAMP and PKA indicate probable mechanisms that Gi could effect growth cone collapse.
